Relations of Homo sapiens NRIP2 in Comparative Toxicogenomics Database, through Pathway Commons
Gene-to-gene relations here were derived automatically, often by joining two papers through a shared chemical. They need not mean that one gene acts on the other.

NRIP2 is affected by CGP 52608 [PMID 28238834]; aristolochic acid A [PMID 33212167]; benzo[a]pyrene [PMID 27901495]; butanal [PMID 26079696]; copper(II) sulfate [PMID 19549813]; crocidolite asbestos [PMID 29523930]; nickel atom [PMID 25583101]; silicon dioxide [PMID 23806026, 25895662].
NRIP2 is in a complex with RORA.